PMSA (cpd23448) in ModelSEED biochemistry

formula C7H8OS, charge 0, mass 140.0; SMILES OSCc1ccccc1; InChIKey PWRKXLBZLTYQGN-UHFFFAOYSA-N

Synonyms: phenylmethanesulfenate; phenylmethanesulfenic acid

MetaCyc CPD-12491

Formed in:
- H2O + S-benzyl-L-cysteine sulfoxide <=> NH3 + Pyruvate + PMSA (rxn21911)
- S-benzyl-L-cysteine sulfoxide <=> Dehydroalanine + PMSA (rxn44843)
Consumed in:
- 2 PMSA => H2O + S-benzyl phenylmethanethiosulfinate (rxn21912)
- PMSA => 2 H+ + (Z) phenylmethanethial S-oxide (rxn21913)
- PMSA + NAD-P-OR-NOP <=> H+ + (Z) phenylmethanethial S-oxide + NADH-P-OR-NOP (rxn44109, EC 1.1.1.M1)